EC 4.1.3.1: isocitrate lyase (BRENDA) (part 1 of 6)
Reaction: isocitrate = succinate + glyoxylate
Class: Lyases > Carbon-carbon lyases > Oxo-acid-lyases
Synonyms: isocitrase, lyase, isocitrate, isocitric lyase, isocitritase, threo-DS-Isocitrate glyoxylate-lyase, isocitratase, citrate lyase, ICL, PDP, AceA, petal death protein, EgGCE, FPICL1, ICL1, ICL2, isocitrate lyase, MtbIcl, acuD, isocitrate lyase 1, isocitrate lyase 2, SSO1333, D-threo-isocitrate: glyoxylate lyase
BRENDA pathways: citric acid cycle; glutamate and glutamine metabolism; oxalate biosynthesis; propionate fermentation
MetaCyc pathways: 2-methylcitrate cycle I; 2-methylcitrate cycle II; D-xylose degradation IV; L-arabinose degradation IV; L-glutamate degradation VI (to pyruvate); chitin deacetylation; crotonyl-CoA/ethylmalonyl-CoA/hydroxybutyryl-CoA cycle (engineered); glycolate and glyoxylate degradation II; glyoxylate cycle; nicotinate degradation III; oxalate biosynthesis
KEGG pathways: Biosynthesis of secondary metabolites; C5-Branched dibasic acid metabolism; Glyoxylate and dicarboxylate metabolism; Microbial metabolism in diverse environments; Nicotinate and nicotinamide metabolism; Propanoate metabolism; Pyruvate metabolism

Robertson, E.F.; Reeves, H.C. Purification and characterization of isocitrate lyase from Escherichia coli (1987), Curr. Microbiol., 14, 347-350.
Organisms: Escherichia coli
Natural substrates and products: isocitrate -> ? (glyoxylate cycle)
Substrates and products: (2R,3S)-isocitrate -> succinate + glyoxylate; isocitrate <=> succinate + glyoxylate
KM: 0.008 mM for threo-Ds-isocitrate; 0.015 mM for DL-isocitrate
Subunits: tetramer (4 * 48000, SDS-PAGE)
Molecular weight: 48000 Da (4 * 48000, SDS-PAGE); 188000 Da (gel filtration)
pH optimum: 7.3
Storage: 4°C

Mackintosh, C.; Nimmo, H.G. Purification and properties of Escherichia coli isocitrate lyase (1986), Biochem. Soc. Trans., 14, 320-321.
Organisms: Escherichia coli
Natural substrates and products: isocitrate -> ? (glyoxylate cycle)
Substrates and products: isocitrate <=> succinate + glyoxylate
Inhibitors (-): KCl
KM: 0.018 mM for Ds-isocitrate (pH 6.8); 0.062 mM for Ds-isocitrate (pH 7.3)
Subunits: tetramer (4 * 44700, SDS-PAGE)
Molecular weight: 44700 Da (4 * 44700, SDS-PAGE); 177000 Da (gel filtration)
pH optimum: 7.3

Hoyt, J.C.; Robertson, E.F.; Berlyn, K.A.; Reeves, H.C. Escherichia coli isocitrate lyase: properties and comparisons (1988), Biochim. Biophys. Acta, 966, 30-35.
Organisms: Escherichia coli
Natural substrates and products: isocitrate -> ? (glyoxylate cycle)
Substrates and products: isocitrate <=> succinate + glyoxylate
Metals and ions: Co2+ (no activity in absence of exogenous cation); Co2+ (Co2+ 17% as effective as Mg2+); Mg2+ (no activity in absence of exogenous cation, Mg2+ most effective); Mn2+ (no activity in absence of exogenous cation); Mn2+ (Mn2+ 54% as effective as Mg2+); Ni2+ (no activity in absence of exogenous cation, Ni2+ 7% as effective as Mg2+); Sr2+ (no activity in absence of exogenous cation, Sr2+ 3% as effective as Mg2+)
Inhibitors (-): 3-nitropropionate (50% inhibition at 0.04 mM); Ca2+; Dithionitrobenzoate; glycolate (50% inhibition at 5 mM); HgCl2 (100% inhibition at 0.01 mM); Hydroxymalonate (50% inhibition at 0.5 mM); KCl; malonate; methylmalonate (50% inhibition at 15 mM); NaCl; oxalate; succinate
Ki: 0.04 mM for 3-nitropropionate; 0.5 mM for Hydroxymalonate; 15 mM for methylmalonate

Mackintosh, C.; Nimmo, H.G. Purification and regulatory properties of isocitrate lyase from Escherichia coli ML308 (1988), Biochem. J., 250, 25-31.
Organisms: Escherichia coli
Substrates and products: isocitrate <=> succinate + glyoxylate
Inhibitors (-): 2-oxoglutarate; 3-phosphoglycerate; Cl-; glycolate; phosphate; phosphoenolpyruvate; SO42-; succinate
KM: 0.062 mM for Ds-isocitrate (pH 7.3); 0.13 mM for glyoxylate; 0.59 mM for succinate
Specific activity: 37.5 µmol/min/mg
Subunits: tetramer (4 * 44700, SDS-PAGE)
Molecular weight: 44700 Da (4 * 44700, SDS-PAGE); 177000 Da (gel filtration); 180000 Da (sedimentation equilibrium centrifugation)
Storage: -20°C, at least 6 months, stable

Uchida, M.; Ueda, M.; Matsuki, T.; Okada, H.; Tanaka, A.; Fukui, S. Properties of isocitrate lyase from an alkane-utilizable yeast Candida tropicalis (1986), Agric. Biol. Chem., 50, 127-134.
Organisms: Candida tropicalis
Substrates and products: isocitrate <=> succinate + glyoxylate
Specific activity: 8.8-10.9 µmol/min/mg
Localisation: cytoplasm; peroxisome
Subunits: dimer (2 * 65000, SDS-PAGE)
Molecular weight: 65000 Da (2 * 65000, SDS-PAGE); 130000 Da (gel filtration)
Storage: -20°C, at least 3 months, stable

Tanaka, A.; Nabeshima, S.; Tokuda, M.; Fukui, S. Partial purification of isocitrate lyase from Candida tropicalis and some kinetic properties of the enzyme (1977), Agric. Biol. Chem., 41, 795-801.
Organisms: Candida tropicalis
Substrates and products: isocitrate <=> succinate + glyoxylate
Inhibitors (-): 2-oxoglutarate (19% inhibition at 5 mM); citrate (22% inhibition at 5 mM); fructose-1,6-bisphosphate (39% inhibition at 5 mM); glucose-6-phosphate (44% inhibition at 5 mM); oxalacetate (50% inhibition at 5 mM); phosphoenolpyruvate; pyruvate (58% inhibition at 5 mM); succinate (21% inhibition at 5 mM)
Ki: 5 mM for oxalacetate
KM: 1.2-1.7 mM for DL-isocitrate
Specific activity: 9.9-11 µmol/min/mg
pH optimum: 6.8-7
pH range: 5.5-7.8
Purification: partial

Tsukamoto, C.; Ejiri, S.I.; Katsumata, T. Purification and some properties of isocitrate lyase from the pollen of Pinus densiflora Sieb. et Zucc. (1986), Agric. Biol. Chem., 50, 409-416.
Organisms: Pinus densiflora
Substrates and products: isocitrate <=> succinate + glyoxylate
Metals and ions: Ba2+ (Ba2+ less effective activator than Mg2+); Mg2+ (essential for activity, optimal concentration 3 mM)
Inhibitors (-): 2-mercaptoethanol; 3-phosphoglycerate (29% inhibition at 1 mM); ADP (20% inhibition at 2 mM); ATP (35% inhibition at 2 mM); CoCl2; CuCl2; cysteine; dithiothreitol; FeCl2; glutathione; Maleate (66% inhibition at 0.5 mM); methylenesuccinate (87% inhibition at 0.03 mM); oxalate (71% inhibition at 0.5 mM); p-chloromercuribenzoate (reversible by cysteine); PbCl2; phosphoenolpyruvate (53% inhibition at 1 mM); succinate (7% inhibition at 0.5 mM); sulfhydryl compounds; Tartrate (33% inhibition at 0.5 mM)
Source tissue: pollen
Subunits: trimer (3 * 65000, SDS-PAGE)
Molecular weight: 65000 Da (3 * 65000, SDS-PAGE); 200000 Da (gel filtration, glycerol density gradient)
pH optimum: 7.6
pH range: 7.2-8.2
Temperature optimum: 40 °C
pH stability: 7-8.5
Thermal stability: more heat labile at low concentrations; 50 °C (completely inactivated after 5 min)
Stability: extremely unstable in absence of Mg2+ or EDTA, glycerol or sucrose could not stabilize

Giachetti, E.; Pinzauti, G.; Bonaccorsi, R.; Vanni, P. Isocitrate lyase from Pinus pinea. Characterization of its true substrate and the action of magnesium ions (1988), Eur. J. Biochem., 172, 85-91.
Organisms: Pinus pinea
Substrates and products: isocitrate <=> succinate + glyoxylate (Mg-isocitrate is the true substrate)
Metals and ions: Mg2+ (reactivation after thermal inactivation, Mg2+-isocitrate complex is true substrate, 2 Mg2+-binding sites: catalytic and activator site)

Pinzauti, G.; Giachetti, E.; Camici, G.; Manao, G.; Cappugi, G.; Vanni, P. An isocitrate lyase of higher plants: analysis and comparison of some molecular properties (1986), Arch. Biochem. Biophys., 244, 85-93.
Organisms: Pinus pinea
Natural substrates and products: isocitrate -> ? (glyoxylate cycle)
Substrates and products: isocitrate <=> succinate + glyoxylate
KM: 0.033 mM for Ds-isocitrate (HEPES, pH 7.0)
kcat: 44.5 s-1 for isocitrate
Specific activity: 10.1 µmol/min/mg
Source tissue: endosperm
Subunits: tetramer (4 * 66000, SDS-PAGE)
Molecular weight: 66000 Da (4 * 66000, SDS-PAGE); 264000 Da (gel filtration)

Takao, S.; Takahashi, T.; Tanida, M.; Takahashi, M. Purification and some properties of isocitrate lyase from Paecilomyces varioti with high malic acid production (1984), J. Ferment. Technol., 62, 577-582.
Organisms: Paecilomyces variotii
Natural substrates and products: isocitrate -> ? (glyoxylate cycle)
Substrates and products: (2R,3S)-isocitrate -> succinate + glyoxylate; isocitrate <=> succinate + glyoxylate
Metals and ions: Mg2+ (increase of activity); Mn2+ (Mn2+ less effective activator than Mg2+)
Inhibitors (-): 2-oxoglutarate; citrate (no inhibition at 0.1 mM); fumarate (no inhibition at 0.1 mM); malate (no inhibition at 0.1 mM); oxalacetate; phosphoenolpyruvate; pyruvate; succinate
KM: 0.018 mM for threo-Ds-isocitrate
Specific activity: 103 µmol/min/mg
Subunits: tetramer (4*60000, SDS-PAGE)
Molecular weight: 240000 Da (gel filtration)
pH optimum: 7.2; 7.5
pH range: 6.2-8
Temperature optimum: 37 °C
Temperature range: 20-50 °C
Thermal stability: 65 °C (40% activity lost after 15 min)
Oxidation stability: dithiothreitol very effective in protecting enzyme from loss of activity

Jameel, S.; El-Gul, T.; McFadden, B.A. Isolation and properties of watermelon isocitrate lyase (1984), Phytochemistry, 23, 2753-2759.
Organisms: Citrullus lanatus subsp. vulgaris
Natural substrates and products: isocitrate -> ? (glyoxylate cycle)
Substrates and products: isocitrate <=> succinate + glyoxylate
Activators (+): 2-mercaptoethanol (increase of activity); dithiothreitol (increase of activity); dithiothreitol (optimal concentration 5 mM)
Inhibitors (-): 2-mercaptoethanol (increase of activity); oxalate
KM: 0.25 mM for Ds-isocitrate
Specific activity: 16.1 µmol/min/mg
Post-translational modification: no modification (non-covalently bound carbohydrate)
Subunits: tetramer (4 * 64000, SDS-PAGE)
Molecular weight: 64000 Da (4 * 64000, SDS-PAGE); 277000 Da (gel filtration)
Thermal stability: oxalate protects

Schloss, J.V.; Cleland, W.W. Inhibition of isocitrate lyase by 3-nitropropionate, a reaction-intermediate analogue (1982), Biochemistry, 21, 4420-4427.
Organisms: Vogesella indigofera
Natural substrates and products: isocitrate -> ? (glyoxylate cycle)
Substrates and products: isocitrate <=> succinate + glyoxylate
Inhibitors (-): 3-nitropropionate; Maleate; methylenesuccinate
KM: 1.1 mM for succinate

McFadden, B.A.; Howes, W.V. Crystallization and some properties of isocitrate lyase from Pseudomonas indigofera (1963), J. Biol. Chem., 238, 1737-1742.
Organisms: Vogesella indigofera
Substrates and products: isocitrate <=> succinate + glyoxylate
Inhibitors (-): 2-oxoglutarate; citrate; fumarate; glycolate; malate; Maleate; malonate; succinate

Shiio, I.; Shiio, T.; McFadden, B.A. Isocitrate lyase from Pseudomonas indigofera. I. Preparation, amino acid composition and molecular weight (1965), Biochim. Biophys. Acta, 96, 114-122.
Organisms: Vogesella indigofera
Substrates and products: isocitrate <=> succinate + glyoxylate
kcat: 122 s-1 for isocitrate
Molecular weight: 222000 Da (calculation from sedimentation and diffusion data)

Malhotra, O.P.; Srivastava, P.K. Isolation and characterization of isocitrate lyase of castor endosperm (1982), Arch. Biochem. Biophys., 214, 164-171.
Organisms: Ricinus communis
Protein: castor bean
Natural substrates and products: isocitrate -> ? (glyoxylate cycle)
Substrates and products: isocitrate <=> succinate + glyoxylate
Metals and ions: Ba2+ (partial reactivation after thermal inactivation); Mg2+ (increase of activity); Mn2+ (partial reactivation after thermal inactivation)
Specific activity: 2.7 µmol/min/mg
Source tissue: endosperm
Subunits: tetramer (4 * 35000, SDS-PAGE)
Molecular weight: 35000 Da (4 * 35000, SDS-PAGE); 140000 Da (gel filtration)
pH optimum: 7.2-7.3
Thermal stability: biphasic kinetics of thermal inactivation

Vicenzini, M.T.; Nerozzi, F.; Vincieri, F.F.; Vanni, P. Isolation and properties of isocitrate lyase from Lupinus seed (1980), Phytochemistry, 19, 769-774.
Organisms: Lupinus sp.
Natural substrates and products: isocitrate -> ? (glyoxylate cycle)
Substrates and products: isocitrate <=> succinate + glyoxylate
Metals and ions: Mg2+ (increase of activity)
Activators (+): dithiothreitol (increase of activity); Na2S2O4 (increase of activity); Reducing agents (increase of activity); thioglycolate (increase of activity)
Inhibitors (-): glyoxylate; malonate; N-ethylmaleimide; oxalate
KM: 0.05 mM for glyoxylate; 0.1-0.2 mM for isocitrate (Tris, triethanolamine or imidazole buffer); 0.2 mM for succinate; 1 mM for isocitrate (phosphate buffer, pH 6.8 or 7.5)
Specific activity: 1.83 µmol/min/mg
Source tissue: seed
Molecular weight: 145000-170000 Da (gel filtration)
pH optimum: 7 (triethanolamine buffer); 7.5 (phosphate, Tris or imidazole buffer)

Vanni, P.; Vicenzini, M.T.; Nerozzi, F.M.; Sinha, S.P. Studies on isocitrate lyase isolated from Lupinus cotyledons (1979), Can. J. Biochem., 57, 1131-1137.
Organisms: Lupinus sp.
Natural substrates and products: isocitrate -> ? (glyoxylate cycle)
Substrates and products: isocitrate <=> succinate + glyoxylate
Metals and ions: Mg2+
Inhibitors (-): malonate; N-ethylmaleimide; oxalate; p-chloromercuribenzoate; phosphoenolpyruvate; succinate; Tartrate
KM: 0.1-0.2 mM for isocitrate (Tris, triethanolamine or imidazole buffer); 1 mM for isocitrate (phosphate buffer, pH 6.8 or 7.5)
Specific activity: 3.68 µmol/min/mg
Source tissue: cotyledon
Molecular weight: 145000-170000 Da (gel filtration)
pH optimum: 7 (triethanolamine buffer); 7.5 (phosphate, Tris or imidazole buffer)
Storage: -30°C, 0.3 mM dithiothreitol, 12 days, 50% loss of activity; -30°C, 12 days, almost all activity lost
Oxidation stability: reducing agent necessary for maintenance of enzyme activity

Frevert, J.; Kindl, H. Plant microbody proteins. Purification and glycoprotein nature of glyoxysomal isocitrate lyase from cucumber cotyledons (1978), Eur. J. Biochem., 92, 35-43.
Organisms: Cucumis sativus
Protein: cucumber
Natural substrates and products: isocitrate -> ? (glyoxylate cycle)
Substrates and products: (2R,3S)-isocitrate -> succinate + glyoxylate; isocitrate <=> succinate + glyoxylate
Inhibitors (-): SO42-
KM: 0.1 mM for threo-Ds-isocitrate (Hepes, pH 7.4); 0.26 mM for threo-Ds-isocitrate (Hepes, pH 7.4, 60 mM Cl-)
Localisation: glyoxysome (matrix)
Source tissue: cotyledon
Post-translational modification: side-chain modification (2% neutral sugar)
Subunits: tetramer (4 * 64000, SDS-PAGE)
Molecular weight: 64000 Da (4 * 64000, SDS-PAGE); 255000 Da (gel filtration)
pH optimum: 7.2-7.6
pH range: 6.9-7.9 (50% of optimal activity at pH 6.9 and 7.9)

Chell, R.M.; Sundaram, T.K. Isolation and characterization of isocitrate lyase and malate synthase from Bacillus stearothermophilus (1975), Biochem. Soc. Trans., 3, 303-306.
Organisms: Geobacillus stearothermophilus
Natural substrates and products: isocitrate -> ? (glyoxylate cycle)
Substrates and products: (2R,3S)-isocitrate -> succinate + glyoxylate; isocitrate <=> succinate + glyoxylate
Inhibitors (-): KCl (strong activation by KCl)
KM: 0.021 mM for threo-Ds-isocitrate
kcat: 24 s-1 for isocitrate
Specific activity: 2.9 µmol/min/mg
Subunits: tetramer (4 * 48000, SDS-PAGE)
Molecular weight: 48000 Da (4 * 48000, SDS-PAGE); 180000 Da (gel filtration)
pH optimum: 8
Thermal stability: 55 °C (50% activity lost after 4 h); 60 °C (50% activity lost after 3 min)

Griffiths, M.W.; Sundaram, T.K. Isocitrate lyase from a thermophilic Bacillus: effect of salts on enzyme activity (1973), J. Bacteriol., 116, 1160-1169.
Organisms: Bacillus sp. (in: Bacteria)
Protein: thermophilic
Substrates and products: isocitrate <=> succinate + glyoxylate
Metals and ions: Mg2+
Inhibitors (-): KCl (at pH-values above 8.6 inhibition, below pH 8.6 activation by KCl); NaCl (activation by NaCl)
pH optimum: 7.5 (presence of 0.3 M KCl); 8 (absence of KCl)
Thermal stability: KCl, MgCl2, CaCl2 stabilize; 55.5 °C (50% activity lost after 43 min, in presence of 0.4 M KCl 50% activity lost after 129 min); 60 °C (50% activity lost after 5 min, in presence of 0.4 M KCl 50% activity lost after 4 min)

Chell, R.M.; Sundaram, T.K.; Wilkinson, A.E. Isolation and characterization of isocitrate lyase from a thermophilic Bacillus sp. (1978), Biochem. J., 173, 165-177.
Organisms: Bacillus sp. (in: Bacteria)
Protein: thermophilic
Natural substrates and products: isocitrate -> ? (glyoxylate cycle)
Substrates and products: (2R,3S)-isocitrate -> succinate + glyoxylate; isocitrate <=> succinate + glyoxylate
Metals and ions: Mg2+ (absolute requirement)
Inhibitors (-): Maleate (condensation reaction); malonate (condensation reaction); methylenesuccinate (condensation reaction); p-chloromercuribenzoate (100% inhibition at 0.02 mM, reversible by 2-mercaptoethanol); phosphoenolpyruvate; succinate; Urea (partial inactivation)
KM: 0.02 mM for threo-Ds-isocitrate (25 mM imidazole buffer, pH 6.8); 0.2 mM for threo-Ds-isocitrate (0.4 M KCl, 25 mM imidazole buffer, pH 6.8)
kcat: 24 s-1 for threo-Ds-isocitrate
Specific activity: 2.9 µmol/min/mg
Subunits: tetramer (4 * 48000, SDS-PAGE)
Molecular weight: 48000 Da (4 * 48000, SDS-PAGE); 180000 Da (sedimentation equilibrium centrifugation, gel filtration)
Thermal stability: KCl, MgCl2, CaCl2 stabilize
Purification: thermophilic

Reiss, U.; Rothstein, M. Isocitrate lyase from the free-living nematode, Tubatrix aceti: purification and properties (1974), Biochemistry, 13, 1796-1800.
Organisms: Turbatrix aceti
Substrates and products: isocitrate -> succinate + glyoxylate
Metals and ions: Mg2+ (increase of activity)
Activators (+): cysteine (increase of activity); sulfhydryl compounds (increase of activity)
Inhibitors (-): malonate; p-hydroxymercuribenzoate (complete inhibition at 0.016 mM); sulfhydryl compounds (increase of activity); Tartrate
KM: 0.066 mM for Ds-isocitrate
kcat: 800 s-1 for isocitrate
Subunits: tetramer (4 * 123000, SDS-PAGE)
Molecular weight: 123000 Da (4 * 123000, SDS-PAGE); 480000 Da (gel filtration)
pH optimum: 7.6
Storage: -20°C, 4 weeks, 25-30% loss of activity

Johanson, R.A.; Hill, J.M.; McFadden, B.A. Isocitrate lyase from Neurospora crassa. I. Purification, kinetic mechanism, and interaction with inhibitors (1974), Biochim. Biophys. Acta, 364, 327-340.
Organisms: Neurospora crassa, Vogesella indigofera
Natural substrates and products: isocitrate -> ? (glyoxylate cycle) [Neurospora crassa, Vogesella indigofera]
Substrates and products: (2R,3S)-isocitrate -> succinate + glyoxylate [Neurospora crassa]; isocitrate <=> succinate + glyoxylate [Neurospora crassa, Vogesella indigofera]
Metals and ions: Mg2+ (increase of activity) [Neurospora crassa]
Activators (+): thiol compounds (increase of activity) [Neurospora crassa]
Inhibitors (-): Cl- [Neurospora crassa, Vogesella indigofera]; fructose-1,6-bisphosphate [Neurospora crassa]; fumarate [Neurospora crassa, Vogesella indigofera]; glyoxylate [Neurospora crassa]; HPO42- [Neurospora crassa, Vogesella indigofera]; malate [Neurospora crassa, Vogesella indigofera]; NO3- [Neurospora crassa, Vogesella indigofera]; phosphoenolpyruvate [Neurospora crassa]; SO42- [Neurospora crassa, Vogesella indigofera]; succinate [Neurospora crassa, Vogesella indigofera]; threo-DL-homoisocitrate [Neurospora crassa]
KM: 0.014 mM for glyoxylate [Neurospora crassa]; 0.044 mM for succinate [Neurospora crassa]; 0.05 mM for threo-Ds-isocitrate [Neurospora crassa]
Specific activity: 16 µmol/min/mg [Neurospora crassa]
pH optimum: 6.8 [Neurospora crassa]
Storage: -80°C, 6 months, stable [Neurospora crassa]

Giachetti, E.G.; Pinzauti, G.; Bonaccorsi, R.; Vincenzini, M.T.; Vanni, P. Isocitrate lyase from higher plants (1987), Phytochemistry, 26, 2439-2446.
Organisms: Citrullus lanatus subsp. vulgaris, Linum usitatissimum, Lupinus sp., Pinus densiflora, Pinus pinea, Cucumis sativus, Helianthus annuus, Ricinus communis
Protein: cucumber [Cucumis sativus]; sunflower [Helianthus annuus]; castor bean [Ricinus communis]
Natural substrates and products: isocitrate -> ? (glyoxylate cycle) [Lupinus sp., Ricinus communis, Cucumis sativus, Helianthus annuus, Linum usitatissimum, Citrullus lanatus subsp. vulgaris, Pinus densiflora, Pinus pinea]
Substrates and products: (2R,3S)-isocitrate -> succinate + glyoxylate [Cucumis sativus]; isocitrate -> succinate + glyoxylate [Lupinus sp., Ricinus communis, Cucumis sativus, Helianthus annuus, Linum usitatissimum, Citrullus lanatus subsp. vulgaris, Pinus densiflora, Pinus pinea]
Metals and ions: Mg2+ [Pinus densiflora]; Mg2+ (maximal activity at 5-6 mM) [Cucumis sativus]; Mg2+ (maximal activity at 3.7 mM) [Linum usitatissimum]; Mg2+ (maximal activity at 5 mM) [Lupinus sp.]; Mg2+ (maximal activity at 6 mM) [Pinus pinea]; Mg2+ (increase of activity) [Lupinus sp., Ricinus communis, Helianthus annuus, Linum usitatissimum]
Activators (+): no evidence that isocitrate lyase contains coenzyme [Lupinus sp., Ricinus communis, Cucumis sativus, Helianthus annuus, Linum usitatissimum, Citrullus lanatus subsp. vulgaris, Pinus densiflora, Pinus pinea]
Inhibitors (-): citrate [Helianthus annuus, Ricinus communis]; glycolate [Helianthus annuus, Lupinus sp., Pinus pinea]; glyoxylate [Linum usitatissimum, Lupinus sp., Pinus pinea]; malate [Lupinus sp., Ricinus communis]; Maleate [Pinus densiflora, Ricinus communis]; malonate [Citrullus lanatus subsp. vulgaris, Linum usitatissimum, Lupinus sp., Ricinus communis]; methylenesuccinate [Citrullus lanatus subsp. vulgaris, Linum usitatissimum, Lupinus sp., Pinus densiflora, Pinus pinea]; oxalate [Citrullus lanatus subsp. vulgaris, Helianthus annuus, Lupinus sp., Pinus densiflora, Pinus pinea]; phosphoenolpyruvate [Linum usitatissimum, Lupinus sp., Pinus densiflora]; succinate [Helianthus annuus, Linum usitatissimum, Lupinus sp., Pinus densiflora, Pinus pinea, Ricinus communis]; Tartrate [Citrullus lanatus subsp. vulgaris, Linum usitatissimum, Lupinus sp., Pinus densiflora]
KM: 0.032 mM for isocitrate (phosphate, pH 6.0) [Helianthus annuus]; 0.033 mM for Ds-isocitrate (HEPES, pH 7.0) [Pinus pinea]; 0.035 mM for isocitrate (imidazole, pH 7.0) [Lupinus sp.]; 0.039 mM for isocitrate (MOPS, pH 6.8) [Cucumis sativus]; 0.1 mM for threo-Ds-isocitrate (Hepes, pH 7.4) [Cucumis sativus]; 0.11 mM for isocitrate (TRA, pH 7.0) [Pinus pinea]; 0.25 mM for isocitrate (MOPS, pH 7.5) [Citrullus lanatus subsp. vulgaris]; 0.29 mM for isocitrate (phosphate, pH 7.5) [Linum usitatissimum]; 0.3 mM for isocitrate (phosphate, pH 7.0) [Ricinus communis]; 0.66 mM for isocitrate (Tris, pH 7.6) [Pinus densiflora]; 0.67 mM for isocitrate (phosphate, pH 7.5) [Helianthus annuus]; 1 mM for isocitrate (phosphate, pH 6.8) [Ricinus communis]
Localisation: glyoxysome (matrix) [Cucumis sativus, Helianthus annuus]
Subunits: tetramer [Ricinus communis, Cucumis sativus, Citrullus lanatus subsp. vulgaris]; tetramer (4 * 28500) [Helianthus annuus]; tetramer (4 * 66000, SDS-PAGE) [Lupinus sp., Pinus pinea]
Molecular weight: 28500 Da (4 * 28500) [Helianthus annuus]; 66000 Da (4 * 66000, SDS-PAGE) [Lupinus sp., Pinus pinea]; 114000 Da [Helianthus annuus]; 260000 Da [Lupinus sp.]
pH optimum: 6.8 [Lupinus sp.]; 7.3-7.5 [Pinus pinea]; 7.35-7.6 [Helianthus annuus]
Stability: most isocitrases very unstable, bacterial enzyme more stable than plant enzyme [Helianthus annuus]

Khan, F.R.; Sallemuddin, M.; Siddiqi, M; McFadden, B.A. Purification and properties of isocitrate lyase from flax seedlings (1977), Arch. Biochem. Biophys., 183, 13-23.
Organisms: Linum usitatissimum
Substrates and products: isocitrate -> succinate + glyoxylate
Metals and ions: Co2+ (no activity in absence of exogenous cation); Co2+ (Co2+ 29% as effective as Mg2+); Mg2+ (increase of activity); Mn2+ (no activity in absence of exogenous cation); Mn2+ (Mn2+ 24% as effective as Mg2+)
Activators (+): cysteine (increase of activity); sulfhydryl compounds (increase of activity)
Inhibitors (-): glyoxylate; malonate; sulfhydryl compounds (increase of activity); Tartrate
Source tissue: seedling
Subunits: tetramer (4*67000, SDS-PAGE)
Molecular weight: 264000 Da (gel filtration)
pH optimum: 7.5 (phosphate, Tris or imidazole buffer)
pH range: 5-10
Temperature optimum: 30 °C
Temperature range: 15-40 °C

Hoyt, J.C.; Johnson, K.E.; Reeves, H.C. Purification and characterization of Acinetobacter calcoaceticus isocitrate lyase (1991), J. Bacteriol., 173, 6844-6848.
Organisms: Acinetobacter calcoaceticus
Natural substrates and products: isocitrate -> ? (glyoxylate cycle)
Substrates and products: (2R,3S)-isocitrate -> succinate + glyoxylate; isocitrate -> succinate + glyoxylate
Metals and ions: Co2+ (no activity in absence of exogenous cation); Co2+ (Co2+ 12% as effective as Mg2+); Fe2+ (no activity in absence of exogenous cation, Fe2+ 7% as effective as Mg2+); Mg2+ (increase of activity); Mn2+ (no activity in absence of exogenous cation); Mn2+ (Mn2+ 14% as effective as Mg2+)
Inhibitors (-): Ba2+; Ca2+; glycolate; Hydroxymalonate; malonate; methylenesuccinate; oxalate; Sr2+; Tartrate
KM: 0.04 mM for threo-Ds-isocitrate
Specific activity: 2.9 µmol/min/mg
Subunits: tetramer (4 * 64000, SDS-PAGE)
Molecular weight: 64000 Da (4 * 64000, SDS-PAGE); 250000 Da (gel filtration)
pH optimum: 7.5

DeLucas, J.R.Amor.C.; Diaz, M.; Turner, G.; Laborda, F. Purification and properties of isocitrate lyase from Aspergillus nidulans, a model enzyme to study catabolite inactivation in filamentous fungi (1997), Mycol. Res., 101, 410-414.
Organisms: Aspergillus nidulans
Natural substrates and products: isocitrate -> ? (glyoxylate cycle)
Substrates and products: (2R,3S)-isocitrate -> succinate + glyoxylate; isocitrate <=> succinate + glyoxylate
Metals and ions: Co2+ (no activity in absence of exogenous cation); Co2+ (Co2+ 18% as effective as Mg2+); Mg2+ (required for full activity, optimal concentration 5 mM); Mn2+ (no activity in absence of exogenous cation); Mn2+ (Mn2+ 31% as effective as Mg2+)
Activators (+): dithiothreitol (increase of activity); dithiothreitol (optimal concentration 1 mM); thiol compounds (increase of activity)
Inhibitors (-): fructose-1,6-bisphosphate; malonate; methylenesuccinate; oxalate; succinate
KM: 0.05 mM for threo-Ds-isocitrate
Specific activity: 11 µmol/min/mg
Subunits: tetramer (4 * 59000, SDS-PAGE)
Molecular weight: 59000 Da (4 * 59000, SDS-PAGE); 240000 Da (gel filtration)
Thermal stability: 40-50 °C (stable for 1 h); 50 °C (completely inactive at temperatures above 50°C)
Storage: -20°C, several weeks, stable

Langridge, S.J.; Baker, P.J.; DeLucas, J.R.; Sedelnikova, S.E.; Turner, G.; Rice, D.W. Isocitrate lyase from Aspergillus nidulans: Crystallization and X-ray analysis of a glyoxylate cycle enzyme (1997), Acta Crystallogr. Sect. D, 53, 488-490.
Organisms: Aspergillus nidulans
Purification: from overproducing strain

Gainey, L.D.S.; Connerton, I.F.; Lewis, E.H.; Turner, G.; Balance, D.J. Characterization of the glyoxysomal isocitrate lyase genes of Aspergillus nidulans (acuD) and Neurospora crassa (acu-3) (1992), Curr. Genet., 21, 43-47.
Organisms: Aspergillus nidulans, Neurospora crassa

Atomi, H.; Ueda, M.; Hikida, M.; Hishida, T.; Teranbishi, Y.; Tanaka, A. Peroxisomal isocitrate lyase of the n-alkane-assimilating yeast Candida tropicalis: gene analysis and characterization (1990), J. Biochem., 107, 262-266.
Organisms: Candida tropicalis
Molecular weight: 61600 Da (calculation from sequence of DNA)

Turley, R.B.; Choe, S.M.; Trelease, R.N. Characterization of a cDNA clone encoding the complete amino acid sequence of cotton isocitrate lyase (1990), Biochim. Biophys. Acta, 1049, 223-226.
Organisms: Gossypium hirsutum
Protein: P17069 (cotton)
Natural substrates and products: isocitrate -> ? (glyoxylate cycle)
Substrates and products: isocitrate -> succinate + glyoxylate
Molecular weight: 64740 Da (calculation from sequence of DNA)

Zarembinski, C.M.; Hoyt, J.C.; Reeves, H.C. Properties of isocitrate lyase from Escherichia coli K12 grown on acetate or glycolate (1991), Curr. Microbiol., 22, 65-68.
Organisms: Escherichia coli
Substrates and products: isocitrate -> succinate + glyoxylate
KM: 0.087-0.096 mM for DL-isocitrate
Molecular weight: 208000 Da (gel filtration)

Khan, A.S.; VanDriessche, E.; Kanarek, L.; Beeckmans, S. The purification and physicochemical characterization of maize (Zea mays L.) isocitrate lyase (1992), Arch. Biochem. Biophys., 297, 9-18.
Organisms: Zea mays
Natural substrates and products: isocitrate -> ?
Substrates and products: isocitrate <=> succinate + glyoxylate
Metals and ions: Ba2+ (no activation); Mg2+ (activity of demetallized enzyme: 0.5%); Mn2+ (Mn2+ 30% as effective as Mg2+); Sr2+ (no activation)
Inhibitors (-): Ba2+ (no inhibition); Ca2+ (no inhibition); Sr2+ (no inhibition)
KM: 0.06 mM for isocitrate (100 mM Hepes, pH 7.0); 0.52 mM for isocitrate (60 mM potassium phosphate, pH 7.5); 0.76 mM for isocitrate (60 mM triethanolamine, pH 7.5)
Specific activity: 4.96 µmol/min/mg
Source tissue: scutellum
Post-translational modification: no modification
Subunits: tetramer (4 * 64000, SDS-PAGE)
Molecular weight: 64000 Da (4 * 64000, SDS-PAGE); 252000 Da (gel filtration)
pH optimum: 7.2
Storage: -70°C, concentrated to 2.4 mg/ml, 10 mM triethanolamine buffer, 12 mM MgCl2, 14 mM 2-mercaptoethanol, pH 7.6, 50% v/v glycerol, several months, stable

Tanaka, Y.; Yoshida, T.; Watanabe, K.; Izumi, Y.; Mitsunaga, T. Characterization, gene cloning and expression of isocitrate lyase involved in the assimilation of one-carbon compounds in Hyphomicrobium methylovorum GM2 (1997), Eur. J. Biochem., 249, 820-825.
Organisms: Hyphomicrobium methylovorum
Natural substrates and products: isocitrate -> ? (assimilation of one-carbon compounds in the icl+ serine pathway); isocitrate -> ? (glyoxylate cycle)
Substrates and products: (2R,3S)-isocitrate -> succinate + glyoxylate; isocitrate -> succinate + glyoxylate
Metals and ions: Ba2+ (no activation); Mg2+ (increase of activity); Mn2+ (Mn2+ 27% as effective as Mg2+); Mn2+ (no activity in absence of exogenous cation); Sr2+ (no activation)
Inhibitors (-): Ag+; Al3+; Cd2+; DL-penicillamin; glycolate (20% inhibition at 1 mM); iodoacetamide; KCl; KCN; Li+; Mn2+; NaCl; oxalate (77% inhibition at 1 mM); Sr2+; succinate (38% inhibition at 1 mM)
KM: 0.051 mM for threo-Ds-isocitrate
Specific activity: 2.4 µmol/min/mg
Subunits: tetramer (4 * 62000, SDS-PAGE)
Molecular weight: 62000 Da (4 * 62000, SDS-PAGE); 250000 Da (gel filtration)
pH optimum: 7.5
Temperature optimum: 45 °C
pH stability: 7.5-9 (at 15°C stable for 30 min)
Thermal stability: 25 °C (no loss of activity after 30 min); 30 °C (16% loss of activity after 30 min); 40 °C (30% loss of activity after 30 min); 50 °C (82% loss of activity after 30 min); 60 °C (100% loss of activity after 30 min)
Cloning: expression in Escherichia coli

Hönes, I.; Simon, M.; Weber, H. Characterization of isocitrate lyase from the yeast Yarrowia lipolytica (1991), J. Basic Microbiol., 31, 251-258.
Organisms: Yarrowia lipolytica
Natural substrates and products: isocitrate -> ? (glyoxylate cycle)
Substrates and products: (2R,3S)-isocitrate -> succinate + glyoxylate; isocitrate -> succinate + glyoxylate
Inhibitors (-): methylenesuccinate; oxalacetate; phosphoenolpyruvate; succinate
KM: 0.3 mM for threo-Ds-isocitrate; 0.6 mM for DL-isocitrate
Specific activity: 7.4 µmol/min/mg
Subunits: tetramer (4 * 50000, SDS-PAGE)
Molecular weight: 50000 Da (4 * 50000, SDS-PAGE); 200000-210000 Da (gel filtration)
pH optimum: 6
Thermal stability: 40 °C (stable at temperatures up to 40°C, rapid decrease of activity at higher temperatures)
Storage: -20°C, phosphate buffer, pH 6.0, 3 mM MgCl2, 10% glycerol, two months, 8% loss of activity; -20°C, phosphate buffer, pH 6.0, 3 mM MgCl2, one week, 90% loss of activity; 4°C, phosphate buffer, pH 6.0, 3 mM MgCl2, one week, 50% loss of activity

Reynolds, S.J.; Smith, S.M. The isocitrate lyase gene of cucumber: isolation, characterisation and expression in cotyledons following seed germination (1995), Plant Mol. Biol., 27, 487-497.
Organisms: Cucumis sativus
Protein: cucumber
Molecular weight: 64620 Da (calculation from sequence of DNA)

Popov, V.N.; Igamberdiev, A.U.; Volvenkin, S.V. Purification and characterization of isocitrate lyase and malate synthase from fasting rat liver (1996), Biokhimiya, 61, 1898-1903.
Organisms: Rattus norvegicus
Substrates and products: isocitrate -> succinate + glyoxylate
Inhibitors (-): ADP (activation by ADP); Glucose-1-phosphate; glucose-6-phosphate
KM: 0.07 mM for isocitrate
Source tissue: liver
Molecular weight: 145000 Da (gel filtration)
pH optimum: 7.4